IMP biosynthesis via de novo pathway in Methanococcus maripaludis (strain DSM 14266 / JCM 13030 / NBRC 101832 / S2 / LL)

Class: Purine metabolism

Sub-pathway: 5-formamido-1-(5-phospho-D-ribosyl)imidazole-4-carboxamide from 5-amino-1-(5-phospho-D-ribosyl)imidazole-4-carboxamide (formate route)
Step 1 of 1: 5-formaminoimidazole-4-carboxamide-1-(beta)-D-ribofuranosyl 5'-monophosphate synthetase, gene purP (MMP1373), UniProt Q6LXH8, EC 6.3.4.23
  5-amino-1-(5-phospho-beta-D-ribosyl)imidazole-4-carboxamide + formate + ATP = 5-formamido-1-(5-phospho-D-ribosyl)imidazole-4-carboxamide + ADP + phosphate [RHEA:24836]
  Cofactors: Mg(2+), Mn(2+)
  Evidence for the pathway: by sequence model

Sub-pathway: IMP from 5-formamido-1-(5-phospho-D-ribosyl)imidazole-4-carboxamide
Step 1 of 1: IMP cyclohydrolase, gene purO (MMP1310), UniProt Q6LXN9, EC 3.5.4.10
  IMP + H2O = 5-formamido-1-(5-phospho-D-ribosyl)imidazole-4-carboxamide [RHEA:18445]
  Evidence for the pathway: by sequence model

Sub-pathway: N(1)-(5-phospho-D-ribosyl)glycinamide from 5-phospho-alpha-D-ribose 1-diphosphate
Step 2 of 2: Phosphoribosylamine--glycine ligase, gene purD (MMP0392), UniProt Q6M079, EC 6.3.4.13
  5-phospho-beta-D-ribosylamine + glycine + ATP = N(1)-(5-phospho-beta-D-ribosyl)glycinamide + ADP + phosphate + H(+) [RHEA:17453]
  Cofactors: Mg(2+), Mn(2+)
  Evidence for the pathway: by sequence model

Sub-pathway: N(2)-formyl-N(1)-(5-phospho-D-ribosyl)glycinamide from N(1)-(5-phospho-D-ribosyl)glycinamide (formate route)
Step 1 of 1: Formate-dependent phosphoribosylglycinamide formyltransferase, gene purT (MMP0123), UniProt Q6M0Z5, EC 6.3.1.21
  N(1)-(5-phospho-beta-D-ribosyl)glycinamide + formate + ATP => N(2)-formyl-N(1)-(5-phospho-beta-D-ribosyl)glycinamide + ADP + phosphate + H(+) [RHEA:24829]
  Function: Involved in the de novo purine biosynthesis. Catalyzes the transfer of formate to 5-phospho-ribosyl-glycinamide (GAR), producing 5-phospho-ribosyl-N-formylglycinamide (FGAR). Formate is provided by PurU via hydrolysis of 10-formyl-tetrahydrofolate.
  Evidence for the pathway: by sequence model

Sub-pathway: 5-amino-1-(5-phospho-D-ribosyl)imidazole from N(2)-formyl-N(1)-(5-phospho-D-ribosyl)glycinamide
Step 1 of 2: Phosphoribosylformylglycinamidine synthase subunit PurQ, gene purQ (MMP0178), UniProt Q6M0U0, EC 6.3.5.3, 3.5.1.2
  N(2)-formyl-N(1)-(5-phospho-beta-D-ribosyl)glycinamide + L-glutamine + ATP + H2O = 2-formamido-N(1)-(5-O-phospho-beta-D-ribosyl)acetamidine + L-glutamate + ADP + phosphate + H(+) [RHEA:17129]
  L-glutamine + H2O = L-glutamate + NH4(+) [RHEA:15889]
  Location: Cytoplasm
  Function: Part of the phosphoribosylformylglycinamidine synthase complex involved in the purines biosynthetic pathway. Catalyzes the ATP-dependent conversion of formylglycinamide ribonucleotide (FGAR) and glutamine to yield formylglycinamidine ribonucleotide (FGAM) and glutamate. The FGAM synthase complex is composed of three subunits. PurQ produces an ammonia molecule by converting glutamine to glutamate. PurL transfers the ammonia molecule to FGAR to form FGAM in an ATP-dependent manner. PurS interacts with PurQ and PurL and is thought to assist in the transfer of the ammonia molecule from PurQ to PurL.
  Evidence for the pathway: by sequence model
Step 2 of 2: Phosphoribosylformylglycinamidine cyclo-ligase, gene purM (MMP1254), UniProt Q6LXU3, EC 6.3.3.1
  2-formamido-N(1)-(5-O-phospho-beta-D-ribosyl)acetamidine + ATP = 5-amino-1-(5-phospho-beta-D-ribosyl)imidazole + ADP + phosphate + H(+) [RHEA:23032]
  Location: Cytoplasm
  Evidence for the pathway: by sequence model
